Relations of Homo sapiens KRT40 in Comparative Toxicogenomics Database, through Pathway Commons
Gene-to-gene relations here were derived automatically, often by joining two papers through a shared chemical. They need not mean that one gene acts on the other.

KRT40 is affected by CGP 52608 [PMID 28238834]; Silver [PMID 26551752]; all-trans-retinoic acid [PMID 23830798]; benzo[a]pyrene [PMID 27901495]; permethrin [PMID 37047231].
KRT40 is in a complex with RORA.